Regulon: LiuR regulon
Organism: Idiomarina baltica OS145
Source: RegPrecise 3
Regulator type: Transcription factor
Regulation mode: repressor
Size: 14 genes in 4 operons
Method: comparative genomics reconstruction; positions are relative to the first gene's start codon
Biological process: Branched-chain amino acid degradation
Regulator family: MerR
Regulator locus tag: OS145_12909
Regulog: LiuR - Alteromonadales

Regulated operons:
Operon liuR-liuA-liuB-liuC-liuD-liuE-aacS-IL0880-etfD
  Site: CTTTACGTTAACGTAAAC at -61 (score 6.4)
  liuR (OS145_12909): Predicted transcriptional regulator LiuR of leucine degradation pathway, MerR family
  liuA (OS145_12904): Isovaleryl-CoA dehydrogenase (EC 1.3.99.10)
  liuB (OS145_12899): Methylcrotonyl-CoA carboxylase carboxyl transferase subunit (EC 6.4.1.4)
  liuC (OS145_12894): Methylglutaconyl-CoA hydratase (EC 4.2.1.18)
  liuD (OS145_12889): Methylcrotonyl-CoA carboxylase biotin-containing subunit (EC 6.4.1.4)
  liuE (OS145_12884): Hydroxymethylglutaryl-CoA lyase (EC 4.1.3.4)
  aacS (OS145_12879): Acetoacetyl-CoA synthetase [leucine] (EC 6.2.1.16)
  IL0880 (OS145_12874): Sensory box/GGDEF family protein
  etfD (OS145_12869): Electron transfer flavoprotein-ubiquinone oxidoreductase (EC 1.5.5.1)
Operon ivdA
  Site: GTTTACGTTAACGTAAAG at -34 (score 6.4)
  ivdA (OS145_12914): 3-ketoacyl-CoA thiolase [isoleucine degradation] (EC 2.3.1.16)
Operon ldh
  Site: GTTGCCGTTTACGTCAAC at -140 (score 5.3)
  ldh (OS145_06047): Leucine dehydrogenase (EC 1.4.1.9)
Operon bkdA1-bkdA2-bkdB
  Site: CTTTACGTAAAGGTAAAG at -61 (score 5.7)
  bkdA1 (OS145_01872): Branched-chain alpha-keto acid dehydrogenase, E1 component, alpha subunit (EC 1.2.4.4)
  bkdA2 (OS145_01867): Branched-chain alpha-keto acid dehydrogenase, E1 component, beta subunit (EC 1.2.4.4)
  bkdB (OS145_01862): Dihydrolipoamide acyltransferase component of branched-chain alpha-keto acid dehydrogenase complex (EC 2.3.1.168)
